Curated chemical-gene interactions, Comparative Toxicogenomics Database (part 8 of 8)
Organism: Rattus norvegicus

- the compound results in increased negative regulation of thyroid hormone generation, in Serum (PMID 36005737)
- the compound results in increased negative regulation of thyroid hormone generation, in Blood, Serum (PMID 32681327)
- the compound results in increased negative regulation of thyroid hormone generation, in Thyroid Gland (PMID 33789034)
- [the compound results in increased negative regulation of thyroid hormone generation] which results in decreased secretion of Thyroxine, in Serum (PMID 36005737)
- [the compound results in increased negative regulation of thyroid hormone generation] which results in decreased secretion of Triiodothyronine, in Serum (PMID 36005737)
- the compound results in increased negative regulation of thyroid-stimulating hormone secretion, in Blood, Serum (PMID 33649816, 36714560)
- the compound results in decreased neuron development, in Hippocampus, Neurons (PMID 35254616)
- [diisobutyl phthalate co-treated with Dibutyl Phthalate co-treated with butylbenzyl phthalate co-treated with the compound co-treated with diisononyl phthalate] affects nipple development, in Mammary Glands, Animal (PMID 37788136)
- the compound results in decreased organ growth, in Ovary (PMID 30078309)
- the compound results in decreased organ growth, in Mammary Glands, Animal (PMID 30078309)
- the compound results in increased organ growth, in Kidney (PMID 30078309)
- the compound results in increased organ growth, in Liver (PMID 30078309)
- [4-vinyl-1-cyclohexene dioxide co-treated with the compound] affects ovarian follicle development, in Ovarian Follicle (PMID 29969652)
- the compound affects ovarian follicle development, in Ovarian Follicle (PMID 29969652)
- the compound affects ovarian follicle development, in Ovary, Ovarian Follicle (PMID 32209209)
- [diethyl phthalate co-treated with the compound co-treated with Dibutyl Phthalate co-treated with diisononyl phthalate co-treated with diisobutyl phthalate co-treated with butylbenzyl phthalate] results in decreased ovarian follicle development, in Ovarian Follicle (PMID 35762964)
- [4-vinyl-1-cyclohexene dioxide co-treated with the compound] affects ovulation cycle process, in Vagina (PMID 29969652)
- the compound affects ovulation cycle process, in Vagina (PMID 29969652)
- [the compound results in decreased oxytocin production] which results in decreased secretion of OXTR protein, in Hypothalamus, Plasma (PMID 34576011)
- the compound affects pancreas development, in Insulin-Secreting Cells (PMID 21673306)
- the compound results in increased phthalate metabolic process, in Urine (PMID 30078309)
- [the compound results in increased phthalate metabolic process] which results in increased abundance of mono-(2-ethylhexyl)phthalate, in Urine (PMID 30078309)
- the compound affects pituitary gland development, in Pituitary Gland, Somatotrophs (PMID 34728246)
- the compound affects pituitary gland development, in Pituitary Gland, Lactotrophs (PMID 34728246)
- Acetylcysteine inhibits the reaction [the compound results in increased positive regulation of apoptotic process], in Ovary, Granulosa Cells, Cells, Cultured (PMID 31160972)
- the compound results in increased positive regulation of apoptotic process, in Testis, Seminiferous Tubules (PMID 37979351)
- the compound results in increased positive regulation of apoptotic process, in Thyroid Gland (PMID 38522500)
- the compound results in increased positive regulation of apoptotic process, in Testis (PMID 31923814, 32710958)
- the compound results in increased positive regulation of apoptotic process, in Ovary, Granulosa Cells, Cells, Cultured (PMID 31160972)
- the compound results in increased positive regulation of apoptotic process, in Testis, Seminiferous Tubules, Germ Cells (PMID 30755103)
- the compound results in increased positive regulation of autophagosome assembly, in Thyroid Gland (PMID 38522500)
- the compound results in increased positive regulation of autophagy, in Testis (PMID 32710958)
- the compound results in increased positive regulation of autophagy, in Liver, Adipose Tissue (PMID 31262386)
- [the compound results in increased positive regulation of bile acid biosynthetic process] which results in increased abundance of Bile Acids and Salts (PMID 16038268)
- the compound results in increased positive regulation of cell death, in Seminiferous Tubules, Germ Cells (PMID 30090590)
- the compound results in increased positive regulation of cell death, in Heart, Myocytes, Cardiac, Cell Line (PMID 35716406)
- NRG1 protein inhibits the reaction [the compound results in increased positive regulation of cell death], in Heart, Myocytes, Cardiac, Cell Line (PMID 35716406)
- RTKI cpd inhibits the reaction [NRG1 protein inhibits the reaction [the compound results in increased positive regulation of cell death]], in Heart, Myocytes, Cardiac, Cell Line (PMID 35716406)
- the compound results in increased positive regulation of cell population proliferation, in Leydig Cells (PMID 30090590)
- the compound results in increased positive regulation of cell population proliferation, in Thyroid Gland (PMID 35810816)
- the compound results in increased positive regulation of cell population proliferation, in Thyroid Gland, Thyroid Epithelial Cells (PMID 32681327)
- the compound results in increased positive regulation of cell population proliferation, in Liver, Peroxisomes (PMID 17929048)
- the compound results in increased positive regulation of cell volume, in Thyroid Gland, Epithelial Cells (PMID 28065941)
- the compound results in increased positive regulation of cell volume, in Hepatocytes (PMID 28065941)
- [the compound co-treated with Dietary Fats] results in increased positive regulation of cholesterol biosynthetic process, in Adipose Tissue (PMID 31732953)
- [the compound co-treated with Dietary Fats] results in increased positive regulation of cholesterol biosynthetic process, in Blood, Serum (PMID 31262386)
- the compound results in increased positive regulation of cholesterol biosynthetic process, in Blood, Serum (PMID 30550969)
- [the compound co-treated with procymidone] results in increased positive regulation of corticosteroid hormone secretion, in Plasma (PMID 34051340)
- [[the compound co-treated with procymidone] results in increased positive regulation of corticosteroid hormone secretion] which results in increased secretion of Corticosterone, in Plasma (PMID 34051340)
- the compound results in increased positive regulation of cytokine production involved in inflammatory response, in Liver (PMID 35460826)
- Verapamil inhibits the reaction [the compound results in increased positive regulation of cytokine production involved in inflammatory response], in Liver (PMID 35460826)
- the compound results in increased positive regulation of epithelial to mesenchymal transition, in Kidney Tubules, Epithelial Cells (PMID 29669060)
- MK 2206 inhibits the reaction [the compound results in increased positive regulation of epithelial to mesenchymal transition], in Kidney Tubules, Epithelial Cells (PMID 29669060)
- Pioglitazone inhibits the reaction [the compound results in increased positive regulation of epithelial to mesenchymal transition], in Kidney Tubules, Epithelial Cells (PMID 29669060)
- the compound results in increased positive regulation of estradiol secretion, in Blood, Serum (PMID 34049116)
- [the compound co-treated with procymidone] results in increased positive regulation of estrogen secretion, in Plasma (PMID 34051340)
- [[the compound co-treated with procymidone] results in increased positive regulation of estrogen secretion] which results in increased secretion of Estrone, in Plasma (PMID 34051340)
- the compound results in increased positive regulation of fat cell proliferation, in Liver, Adipose Tissue (PMID 31262386)
- the compound results in increased positive regulation of fat cell proliferation, in Adipose Tissue (PMID 30550969)
- the compound results in increased positive regulation of follicle-stimulating hormone secretion, in Blood, Serum (PMID 34015638)
- the compound results in increased positive regulation of glutathione biosynthetic process, in Blood, Serum (PMID 33649816)
- [diethyl phthalate co-treated with the compound co-treated with Dibutyl Phthalate co-treated with diisononyl phthalate co-treated with diisobutyl phthalate co-treated with butylbenzyl phthalate] results in increased positive regulation of inflammatory response, in Prostate (PMID 31199487)
- the compound results in increased positive regulation of insulin secretion, in Blood (PMID 39265699)
- the compound results in increased positive regulation of lipid catabolic process, in Testis, Seminiferous Tubules (PMID 37979351)
- the compound results in increased positive regulation of lipid catabolic process, in Liver (PMID 35970509)
- the compound results in increased positive regulation of lipid catabolic process, in Testis (PMID 30755103)
- the compound results in increased positive regulation of lipid catabolic process, in Blood, Serum (PMID 33649816)
- the compound results in increased positive regulation of lipid catabolic process, in Brain, Hippocampus (PMID 30523571)
- lead acetate inhibits the reaction [the compound results in increased positive regulation of lipid catabolic process], in Brain, Hippocampus (PMID 30523571)
- the compound results in increased positive regulation of luteinizing hormone secretion, in Blood, Serum (PMID 34049116)
- [the compound co-treated with Genistein] results in increased positive regulation of mast cell chemotaxis, in Testis (PMID 25031359)
- Acetylcysteine inhibits the reaction [the compound results in increased positive regulation of mitochondrial depolarization], in Ovary, Granulosa Cells, Cells, Cultured (PMID 31160972)
- the compound results in increased positive regulation of mitochondrial depolarization, in Ovary, Granulosa Cells, Cells, Cultured (PMID 31160972)
- the compound results in increased positive regulation of monocyte extravasation, in Adipose Tissue (PMID 30550969)
- the compound results in increased positive regulation of NF-kappaB transcription factor activity, in Kidney Tubules, Epithelial Cells (PMID 29669060)
- MK 2206 inhibits the reaction [the compound results in increased positive regulation of NF-kappaB transcription factor activity], in Kidney Tubules, Epithelial Cells (PMID 29669060)
- [the compound co-treated with procymidone] results in increased positive regulation of progesterone secretion, in Plasma (PMID 34051340)
- [[the compound co-treated with procymidone] results in increased positive regulation of progesterone secretion] which results in increased secretion of Progesterone, in Plasma (PMID 34051340)
- the compound results in increased positive regulation of prostaglandin biosynthetic process, in Thyroid Gland (PMID 35810816)
- the compound results in increased positive regulation of pyroptosis, in Testis (PMID 37692514)
- Acetylcysteine inhibits the reaction [the compound results in increased positive regulation of reactive oxygen species biosynthetic process], in Ovary, Granulosa Cells, Cells, Cultured (PMID 31160972)
- the compound results in increased positive regulation of reactive oxygen species biosynthetic process, in Ovary, Granulosa Cells, Cells, Cultured (PMID 31160972)
- [the compound results in increased positive regulation of reactive oxygen species biosynthetic process] which results in increased abundance of Malondialdehyde, in Ovary (PMID 39265699)
- [Dibutyl Phthalate co-treated with bisphenol A co-treated with the compound] results in increased positive regulation of response to oxidative stress, in Testis (PMID 33348264)
- [Dibutyl Phthalate co-treated with bisphenol A co-treated with the compound] results in increased positive regulation of superoxide anion generation, in Testis (PMID 33348264)
- the compound results in increased positive regulation of thyroid hormone generation, in Blood, Serum (PMID 35228410)
- the compound results in increased positive regulation of thyroid-stimulating hormone secretion, in Heart, Blood, Serum (PMID 30716676)
- the compound affects progesterone metabolic process, in Serum (PMID 30186573)
- [the compound affects progesterone metabolic process] which results in increased abundance of Progesterone, in Serum (PMID 30186573)
- the compound affects prolactin secreting cell development, in Pituitary Gland, Lactotrophs (PMID 34728246)
- the compound affects prolactin secreting cell development, in Pituitary Gland, Cells, Cultured (PMID 34728246)
- [Estradiol co-treated with the compound] affects prolactin secreting cell development, in Pituitary Gland, Cells, Cultured (PMID 34728246)
- [diethyl phthalate co-treated with the compound co-treated with Dibutyl Phthalate co-treated with diisononyl phthalate co-treated with diisobutyl phthalate co-treated with butylbenzyl phthalate] results in decreased prostate gland morphogenesis, in Prostate (PMID 31199487)
- [the compound co-treated with Dibutyl Phthalate co-treated with bisphenol A] results in decreased protein oxidation, in Lung (PMID 34793900)
- the compound results in increased protein oxidation, in Lung (PMID 34793900)
- Curcumin inhibits the reaction [the compound results in increased reactive oxygen species biosynthetic process], in Testis (PMID 26361869)
- the compound results in increased reactive oxygen species biosynthetic process, in Testis (PMID 26361869)
- the compound results in increased reactive oxygen species biosynthetic process, in Pancreas, Cell Line (PMID 28115068)
- Ethanol promotes the reaction [the compound results in increased reactive oxygen species biosynthetic process], in Pancreas, Cell Line (PMID 28115068)
- PQQ Cofactor inhibits the reaction [the compound results in increased reactive oxygen species biosynthetic process], in Pancreas, Cell Line (PMID 28115068)
- Resveratrol inhibits the reaction [the compound results in increased reactive oxygen species biosynthetic process], in Testis (PMID 26361869)
- the compound results in increased reactive oxygen species metabolic process, in Pancreas, Cell Line, Tumor, Intracellular Space (PMID 25418486)
- [the compound results in increased reactive oxygen species metabolic process] which results in increased abundance of Reactive Oxygen Species, in Pancreas, Cell Line, Tumor, Intracellular Space (PMID 25418486)
- the compound affects regulation of cell size, in Fetus, Leydig Cells (PMID 36198370)
- taxifolin inhibits the reaction [the compound affects regulation of cell size], in Fetus, Leydig Cells (PMID 36198370)
- the compound affects regulation of cholesterol biosynthetic process, in Blood, Serum (PMID 33649816)
- the compound affects regulation of cholesterol metabolic process, in Blood, Serum, Liver (PMID 35970509)
- [the compound affects regulation of cholesterol metabolic process] which results in increased abundance of Cholesterol, HDL, in Serum (PMID 34438493)
- [the compound affects regulation of cholesterol metabolic process] which results in increased abundance of Cholesterol, LDL, in Serum (PMID 34438493)
- the compound affects regulation of eating behavior, in Pars Compacta, Dopaminergic Neurons (PMID 29982774)
- the compound affects regulation of estradiol secretion, in Blood, Serum (PMID 32209209)
- the compound affects regulation of luteinizing hormone secretion, in Blood, Serum (PMID 32209209)
- the compound affects regulation of mitochondrial membrane potential, in Pancreas, Cell Line (PMID 28115068)
- the compound affects regulation of mitochondrial membrane potential, in Kidney, Mitochondria (PMID 35510228)
- Ethanol promotes the reaction [the compound affects regulation of mitochondrial membrane potential], in Pancreas, Cell Line (PMID 28115068)
- PQQ Cofactor inhibits the reaction [the compound affects regulation of mitochondrial membrane potential], in Pancreas, Cell Line (PMID 28115068)
- Quercetin inhibits the reaction [the compound affects regulation of mitochondrial membrane potential], in Kidney, Mitochondria (PMID 35510228)
- the compound affects regulation of progesterone secretion, in Blood, Serum (PMID 32209209)
- the compound affects regulation of SA node cell action potential, in Heart, Cells, Cultured (PMID 37812252)
- [the compound co-treated with Zinc deficiency] affects regulation of steroid metabolic process, in Plasma (PMID 28115639)
- the compound affects regulation of thyroid hormone generation, in Thyroid Gland (PMID 38522500)
- the compound affects regulation of thyroid hormone generation, in Blood, Serum (PMID 33649816)
- [diisobutyl phthalate co-treated with Dibutyl Phthalate co-treated with butylbenzyl phthalate co-treated with the compound co-treated with diisononyl phthalate] results in decreased reproductive system development, in Genitalia (PMID 37788136)
- [Methylnitrosourea results in increased response to chemical] results in increased susceptibility to [the compound co-treated with diethyl phthalate co-treated with Dibutyl Phthalate co-treated with diisobutyl phthalate co-treated with butylbenzyl phthalate co-treated with diisononyl phthalate], in Mammary Glands, Animal (PMID 34428494)
- the compound results in increased RNA methylation, in Testis (PMID 31923814)
- the compound affects seminiferous tubule development, in Testis (PMID 34015638)
- the compound results in decreased seminiferous tubule development, in Testis, Seminiferous Tubules (PMID 30755103)
- the compound results in decreased social behavior, in Brain (PMID 35254616)
- the compound affects somatotropin secreting cell development, in Pituitary Gland, Somatotrophs (PMID 34728246)
- the compound affects somatotropin secreting cell development, in Pituitary Gland, Cells, Cultured (PMID 34728246)
- [Estradiol co-treated with the compound] affects somatotropin secreting cell development, in Pituitary Gland, Cells, Cultured (PMID 34728246)
- [Ascorbic Acid co-treated with Vitamin E] inhibits the reaction [the compound results in decreased spermatogenesis], in Testis (PMID 29663635, 29940330)
- the compound affects spermatogenesis, in Testis (PMID 29328408, 30320191, 34015638)
- the compound results in decreased spermatogenesis, in Testis (PMID 25882133, 29663635, 29940330)
- the compound results in decreased spermatogenesis, in Seminiferous Tubules (PMID 32050098)
- the compound results in decreased spermatogenesis, in Testis, Spermatozoa (PMID 33923623, 37692514)
- Genistein affects the reaction [the compound affects spermatogenesis], in Testis (PMID 29328408)
- Hesperidin inhibits the reaction [the compound results in decreased spermatogenesis], in Seminiferous Tubules (PMID 32050098)
- Quercetin inhibits the reaction [the compound results in decreased spermatogenesis], in Testis (PMID 25882133)
- the compound results in decreased sperm motility, in Epididymis (PMID 25882133)
- Quercetin inhibits the reaction [the compound results in decreased sperm motility], in Epididymis (PMID 25882133)
- [diethyl phthalate co-treated with the compound co-treated with Dibutyl Phthalate co-treated with diisononyl phthalate co-treated with diisobutyl phthalate co-treated with butylbenzyl phthalate] results in decreased steroid biosynthetic process, in Blood (PMID 35762964)
- the compound results in decreased succinate dehydrogenase activity, in Kidney, Mitochondria (PMID 35510228)
- Quercetin inhibits the reaction [the compound results in decreased succinate dehydrogenase activity], in Kidney, Mitochondria (PMID 35510228)
- Vitamin E inhibits the reaction [the compound results in decreased succinate dehydrogenase activity], in Kidney, Mitochondria (PMID 35510228)
- [the compound co-treated with Dibutyl Phthalate co-treated with bisphenol A] affects superoxide anion generation, in Thymus Gland (PMID 34793900)
- [[the compound co-treated with Dibutyl Phthalate co-treated with bisphenol A] affects superoxide anion generation] which results in increased abundance of Superoxides, in Thymus Gland (PMID 34793900)
- [Dibutyl Phthalate co-treated with bisphenol A co-treated with the compound] results in decreased superoxide dismutase activity, in Pancreas (PMID 34097988)
- [the compound co-treated with Dibutyl Phthalate co-treated with bisphenol A] results in decreased superoxide dismutase activity, in Lung (PMID 34793900)
- the compound results in decreased superoxide dismutase activity, in Testis (PMID 25882133, 26854921, 29328408)
- the compound results in decreased superoxide dismutase activity, in Liver (PMID 28025108)
- the compound results in decreased superoxide dismutase activity, in Pancreas, Cell Line (PMID 28115068)
- the compound results in decreased superoxide dismutase activity, in Lung (PMID 34793900)
- Ethanol promotes the reaction [the compound results in decreased superoxide dismutase activity], in Pancreas, Cell Line (PMID 28115068)
- Genistein inhibits the reaction [the compound results in decreased superoxide dismutase activity], in Testis (PMID 29328408)
- Grape Seed Extract inhibits the reaction [the compound results in decreased superoxide dismutase activity], in Testis (PMID 26854921)
- PQQ Cofactor inhibits the reaction [the compound results in decreased superoxide dismutase activity], in Pancreas, Cell Line (PMID 28115068)
- Quercetin inhibits the reaction [the compound results in decreased superoxide dismutase activity], in Testis (PMID 25882133)
- Ascorbic Acid inhibits the reaction [the compound results in decreased testosterone biosynthetic process], in Testis (PMID 29663635)
- Ascorbic Acid promotes the reaction [Vitamin E inhibits the reaction [the compound results in decreased testosterone biosynthetic process]], in Testis (PMID 29663635)
- Baclofen inhibits the reaction [[the compound affects testosterone biosynthetic process] which results in decreased abundance of Testosterone], in Plasma (PMID 29774754)
- Curcumin inhibits the reaction [the compound results in decreased testosterone biosynthetic process], in Testis (PMID 26361869)
- the compound affects testosterone biosynthetic process, in Fetus, Testis (PMID 33983380)
- the compound affects testosterone biosynthetic process, in Serum (PMID 25882133, 30186573, 34197824)
- the compound affects testosterone biosynthetic process, in Plasma (PMID 29774754)
- [the compound affects testosterone biosynthetic process] which results in decreased abundance of Testosterone, in Fetus, Testis (PMID 33983380)
- [the compound affects testosterone biosynthetic process] which results in decreased abundance of Testosterone, in Serum (PMID 25882133, 30186573, 34197824)
- [the compound affects testosterone biosynthetic process] which results in decreased abundance of Testosterone, in Plasma (PMID 29774754)
- [the compound co-treated with bisphenol A co-treated with the compound] results in decreased testosterone biosynthetic process, in Serum (PMID 31979393)
- the compound results in decreased testosterone biosynthetic process, in Testis (PMID 26361869, 29663635)
- [Genistein co-treated with the compound] affects testosterone biosynthetic process, in Serum (PMID 23959011)
- [[Genistein co-treated with the compound] affects testosterone biosynthetic process] which results in increased abundance of Testosterone, in Serum (PMID 23959011)
- Isoflavones inhibits the reaction [[the compound affects testosterone biosynthetic process] which results in decreased abundance of Testosterone], in Serum (PMID 34197824)
- Muscimol inhibits the reaction [[the compound affects testosterone biosynthetic process] which results in decreased abundance of Testosterone], in Plasma (PMID 29774754)
- Plant Preparations inhibits the reaction [[the compound affects testosterone biosynthetic process] which results in decreased abundance of Testosterone], in Serum (PMID 34197824)
- Quercetin inhibits the reaction [[the compound affects testosterone biosynthetic process] which results in decreased abundance of Testosterone], in Serum (PMID 25882133)
- Resveratrol inhibits the reaction [the compound results in decreased testosterone biosynthetic process], in Testis (PMID 26361869)
- taxifolin inhibits the reaction [[the compound affects testosterone biosynthetic process] which results in decreased abundance of Testosterone], in Serum (PMID 36198370)
- Vitamin E inhibits the reaction [the compound results in decreased testosterone biosynthetic process], in Testis (PMID 29663635)
- Vitamin E promotes the reaction [Ascorbic Acid inhibits the reaction [the compound results in decreased testosterone biosynthetic process]], in Testis (PMID 29663635)
- [diethyl phthalate co-treated with the compound co-treated with Dibutyl Phthalate co-treated with diisononyl phthalate co-treated with diisobutyl phthalate co-treated with butylbenzyl phthalate] results in decreased testosterone secretion, in Plasma (PMID 31199487)
- the compound results in increased thyroid gland epithelial cell proliferation, in Thyroid Gland (PMID 28065941)
- [the compound co-treated with bisphenol A co-treated with the compound] results in increased thyroid hormone generation, in Serum (PMID 31979393)
- the compound affects thyroid hormone metabolic process, in Serum (PMID 28054989, 28065941)
- [the compound affects thyroid hormone metabolic process] which affects the abundance of Thyroxine, in Serum (PMID 28054989)
- [the compound affects thyroid hormone metabolic process] which affects the abundance of Triiodothyronine, in Serum (PMID 28054989)
- [the compound affects thyroid hormone metabolic process] which results in decreased abundance of Thyroxine, in Serum (PMID 28065941)
- [the compound affects thyroid hormone metabolic process] which results in decreased abundance of Triiodothyronine, in Serum (PMID 28065941)
- the compound affects thyroid hormone transport, in Serum (PMID 33309551)
- [the compound affects thyroid hormone transport] which results in increased secretion of Thyroxine, in Serum (PMID 33309551)
- [the compound affects triglyceride homeostasis] which results in decreased abundance of Triglycerides, in Serum (PMID 16038268)
- Aspirin inhibits the reaction [[the compound affects triglyceride metabolic process] which results in increased abundance of Triglycerides], in Liver, Cell Line (PMID 36988346)
- [Dietary Fats co-treated with the compound] affects triglyceride metabolic process, in Liver (PMID 33166671)
- [Dietary Fats co-treated with the compound] affects triglyceride metabolic process, in Serum (PMID 33166671)
- [[Dietary Fats co-treated with the compound] affects triglyceride metabolic process] which results in increased abundance of Triglycerides, in Liver (PMID 33166671)
- [[Dietary Fats co-treated with the compound] affects triglyceride metabolic process] which results in increased abundance of Triglycerides, in Serum (PMID 33166671)
- the compound affects triglyceride metabolic process, in Serum (PMID 30145988)
- the compound affects triglyceride metabolic process, in Liver, Cell Line (PMID 36988346)
- the compound affects triglyceride metabolic process, in Liver (PMID 33832334)
- [the compound affects triglyceride metabolic process] which results in decreased abundance of Triglycerides, in Serum (PMID 30145988)
- [the compound affects triglyceride metabolic process] which results in increased abundance of Triglycerides, in Liver, Cell Line (PMID 36988346)
- [the compound affects triglyceride metabolic process] which results in increased abundance of Triglycerides, in Liver (PMID 33832334)
- N-(N-(3,5-difluorophenacetyl)alanyl)phenylglycine tert-butyl ester inhibits the reaction [[the compound affects triglyceride metabolic process] which results in increased abundance of Triglycerides], in Liver, Cell Line (PMID 36988346)
- the compound affects uterine epithelium development, in Uterus (PMID 36435455)
- the compound results in increased vacuole organization, in Testis (PMID 30320191)
- the compound results in decreased zinc ion homeostasis, in Brain (PMID 35841924)
- the compound results in decreased zinc ion homeostasis, in Testis (PMID 30755103)

Compound: Diethylhexyl Phthalate (MeSH D004051)
